propargylglycine
Mus musculus, Comparative Toxicogenomics Database, MeSH C009055

Propargylglycine results in decreased expression of protein:
- Hspa5, Sod1, Sod2 (PMID 22340159)

Interactions in context:
- propargylglycine inhibits the reaction [methionine selenoxide results in increased expression of GPX1 mRNA] (PMID 16444005)

Effects on cell and tissue processes:
- propargylglycine promotes the reaction [[Cadmium Chloride results in increased abundance of Cadmium] which results in decreased cellular metabolic process], in Myoblasts, Cell Line, Transformed (PMID 31048218)
- propargylglycine affects the reaction [[[Dexamethasone co-treated with 1-Methyl-3-isobutylxanthine co-treated with INS1 protein] results in increased fat cell differentiation] which affects the expression of CEBPA mRNA], in 3T3-L1 Cells (PMID 31154084)
- propargylglycine affects the reaction [[[Dexamethasone co-treated with 1-Methyl-3-isobutylxanthine co-treated with INS1 protein] results in increased fat cell differentiation] which affects the expression of DGAT1 mRNA], in 3T3-L1 Cells (PMID 31154084)
- propargylglycine affects the reaction [[[Dexamethasone co-treated with 1-Methyl-3-isobutylxanthine co-treated with INS1 protein] results in increased fat cell differentiation] which affects the expression of FASN mRNA], in 3T3-L1 Cells (PMID 31154084)
- propargylglycine affects the reaction [[[Dexamethasone co-treated with 1-Methyl-3-isobutylxanthine co-treated with INS1 protein] results in increased fat cell differentiation] which affects the expression of IL6 mRNA], in 3T3-L1 Cells (PMID 31154084)
- propargylglycine affects the reaction [[[Dexamethasone co-treated with 1-Methyl-3-isobutylxanthine co-treated with INS1 protein] results in increased fat cell differentiation] which affects the expression of LIPE mRNA], in 3T3-L1 Cells (PMID 31154084)
- propargylglycine affects the reaction [[[Dexamethasone co-treated with 1-Methyl-3-isobutylxanthine co-treated with INS1 protein] results in increased fat cell differentiation] which affects the expression of PNPLA2 mRNA], in 3T3-L1 Cells (PMID 31154084)
- propargylglycine affects the reaction [[[Dexamethasone co-treated with 1-Methyl-3-isobutylxanthine co-treated with INS1 protein] results in increased fat cell differentiation] which affects the expression of PPARG mRNA], in 3T3-L1 Cells (PMID 31154084)
- propargylglycine affects the reaction [[[Dexamethasone co-treated with 1-Methyl-3-isobutylxanthine co-treated with INS1 protein] results in increased fat cell differentiation] which affects the expression of SLC2A4 mRNA], in 3T3-L1 Cells (PMID 31154084)
- propargylglycine inhibits the reaction [[Dexamethasone co-treated with 1-Methyl-3-isobutylxanthine co-treated with INS1 protein] results in increased fat cell differentiation], in 3T3-L1 Cells (PMID 31154084)
- propargylglycine inhibits the reaction [[[Dexamethasone co-treated with 1-Methyl-3-isobutylxanthine co-treated with INS1 protein] results in increased fat cell differentiation] which results in increased abundance of Hydrogen Sulfide], in 3T3-L1 Cells (PMID 31154084)
- propargylglycine inhibits the reaction [[[Dexamethasone co-treated with 1-Methyl-3-isobutylxanthine co-treated with INS1 protein] results in increased fat cell differentiation] which results in increased expression of ADIPOQ mRNA], in 3T3-L1 Cells (PMID 31154084)
- propargylglycine inhibits the reaction [[[Dexamethasone co-treated with 1-Methyl-3-isobutylxanthine co-treated with INS1 protein] results in increased fat cell differentiation] which results in increased expression of PLIN1 mRNA], in 3T3-L1 Cells (PMID 31154084)
- propargylglycine inhibits the reaction [[[Dexamethasone co-treated with 1-Methyl-3-isobutylxanthine co-treated with INS1 protein] results in increased fat cell differentiation] which results in increased lipid biosynthetic process], in 3T3-L1 Cells (PMID 31154084)
- propargylglycine promotes the reaction [[[Cadmium Chloride results in increased abundance of Cadmium] which results in increased reactive oxygen species metabolic process] which results in increased abundance of Reactive Oxygen Species], in Myoblasts, Cell Line, Transformed (PMID 31048218)
